A lipid-related gene of Arabidopsis thaliana (LIPID MAPS Proteome Database).

Summary: Encodes a homeobox protein similar to GL2. It is expressed in both the apical and basal daughter cells of the zygote as well as their progeny. Expression is detected starting the two-celled stage of embryo development and is later restricted to the outermost, epidermal cell layer from its inception. Its promoter is highly modular with each region contributing to specific aspects of the gene's spatial and temporal expression. Double mutant analysis with PDF2, another L1-specific gene, suggests that their functions are partially redundant and the absence of both of the genes result in abnormal shoot development.
Function: Probable transcription factor involved in cell specification and pattern formation during embryogenesis. Binds to the L1 box DNA sequence 5'-TAAATG[CT]A-3'. Plays a role in maintaining the identity of L1 cells, possibly by interacting with their L1 box or other target-gene promoters. Functionally redundant to PDF2. {ECO:0000269 PubMed:11439135, ECO:0000269 PubMed:12505995}.
Similarity: Belongs to the HD-ZIP homeobox family. Class IV subfamily. {ECO:0000305}.
Similarity: Contains 1 homeobox DNA-binding domain. {ECO:0000255 PROSITE-ProRule:PRU00108}.
Similarity: Contains 1 START domain. {ECO:0000255 PROSITE- ProRule:PRU00197}.
Subcellular Location: Nucleus {ECO:0000305}.
GO function: DNA binding (ISS); lipid binding (IEA); sequence-specific DNA binding (IDA); sequence-specific DNA binding transcription factor activity (ISS)
GO process: cotyledon development (IGI); epidermal cell differentiation (IGI); transcription, DNA-templated (IEA)
GO component: nucleus (IEA)
Domains: Homeobox domain; Homeobox, conserved site; Homeodomain-like; START-like domain; START_lipid-bd_dom

Name of this entry: ATML1, homeobox-leucine zipper protein MERISTEM L1 (Arabidopsis thaliana).